L-valine biosynthesis in Pseudomonas fluorescens (strain ATCC BAA-477 / NRRL B-23932 / Pf-5)

Class: Amino-acid biosynthesis

Sub-pathway: L-valine from pyruvate
Step 2 of 4: Ketol-acid reductoisomerase (NADP(+)), gene ilvC (PFL_5253), UniProt Q4K608, EC 1.1.1.86
  (2R)-2,3-dihydroxy-3-methylbutanoate + NADP(+) = (2S)-2-acetolactate + NADPH + H(+) [RHEA:22068]
  (2R,3R)-2,3-dihydroxy-3-methylpentanoate + NADP(+) = (S)-2-ethyl-2-hydroxy-3-oxobutanoate + NADPH + H(+) [RHEA:13493]
  Cofactors: Mg(2+)
  Function: Involved in the biosynthesis of branched-chain amino acids (BCAA). Catalyzes an alkyl-migration followed by a ketol-acid reduction of (S)-2-acetolactate (S2AL) to yield (R)-2,3-dihydroxy-isovalerate. In the isomerase reaction, S2AL is rearranged via a Mg-dependent methyl migration to produce 3-hydroxy-3-methyl-2-ketobutyrate (HMKB). In the reductase reaction, this 2-ketoacid undergoes a metal-dependent reduction by NADPH to yield (R)-2,3-dihydroxy-isovalerate.
  Evidence for the pathway: by sequence model
Step 3 of 4: Dihydroxy-acid dehydratase, gene ilvD (PFL_5877), UniProt Q4K498, EC 4.2.1.9
  (2R)-2,3-dihydroxy-3-methylbutanoate => 3-methyl-2-oxobutanoate + H2O [RHEA:24809]
  (2R,3R)-2,3-dihydroxy-3-methylpentanoate => (S)-3-methyl-2-oxopentanoate + H2O [RHEA:27694]
  Cofactors: [2Fe-2S] cluster, Mg(2+)
  Function: Functions in the biosynthesis of branched-chain amino acids. Catalyzes the dehydration of (2R,3R)-2,3-dihydroxy-3-methylpentanoate (2,3-dihydroxy-3-methylvalerate) into 2-oxo-3-methylpentanoate (2-oxo-3-methylvalerate) and of (2R)-2,3-dihydroxy-3-methylbutanoate (2,3-dihydroxyisovalerate) into 2-oxo-3-methylbutanoate (2-oxoisovalerate), the penultimate precursor to L-isoleucine and L-valine, respectively.
  Evidence for the pathway: by sequence model
